MNXR205229: reaction in the MetaNetX namespace

Reaction: (5Z,8Z,11Z,14Z)-eicosatetraenoate + H(+) + O2 + NADPH = 14,15-EET + NADP(+) + H2O
Mass and charge balanced.
Compounds:
- (5Z,8Z,11Z,14Z)-eicosatetraenoate (MNXM1107770; chebi:32395), C20H31O2, charge -1, SMILES CCCCC/C=C\C/C=C\C/C=C\C/C=C\CCCC(=O)[O-]
- H(+) (MNXM1; mnx:PROTON), H, charge 1, SMILES [H+]
- O2 (MNXM735438; chebi:15379), O2, charge 0, SMILES O=O
- NADPH (MNXM738702; chebi:57783), C21H26N7O17P3, charge -4, SMILES NC(=O)C1=CN([C@@H]2O[C@H](COP(=O)([O-])OP(=O)([O-])OC[C@H]3O[C@@H](N4C=NC5=C4N=CN=C5N)[C@H](OP(=O)([O-])[O-])[C@@H]3O)[C@@H](O)[C@H]2O)C=CC1
- 14,15-EET (MNXM1560303; vmhM:C14771), C20H31O3, charge -1, SMILES CCCCCC1OC1C/C=C\C/C=C\CC=CCCCC(=O)[O-]
- NADP(+) (MNXM5; chebi:58349), C21H25N7O17P3, charge -3, SMILES NC(=O)C1=CC=C[N+]([C@@H]2O[C@H](COP(=O)([O-])OP(=O)([O-])OC[C@H]3O[C@@H](N4C=NC5=C4N=CN=C5N)[C@H](OP(=O)([O-])[O-])[C@@H]3O)[C@@H](O)[C@H]2O)=C1
- H2O (WATER; mnx:WATER), H2O, charge 0, SMILES [H]O[H]

The same reaction in each source database:
- VMH HMR_0954: O2 + h + Nicotinamide adenine dinucleotide phosphate - reduced + arachidonate => Water + Nicotinamide adenine dinucleotide phosphate + 14,15-EET
